MNXR167690: reaction in the MetaNetX namespace

Reaction: (6Z,9Z,12Z,15Z,18Z)-tetracosapentaenoyl-CoA (MNXM1103884) + A (MNXM35) + 2 H2O (WATER) = (9Z,12Z,15Z,18Z)-tetracosatetraenoyl-CoA (MNXM1104014) + AH2 (MNXM1105763) + O2 (MNXM735438)
Not balanced or not checked.

The same reaction in each source database:
- Rhea 39715: (9Z,12Z,15Z,18Z)-tetracosatetraenoyl-CoA + AH2 + O2 = (6Z,9Z,12Z,15Z,18Z)-tetracosapentaenoyl-CoA + A + 2 H2O
